Type: chemical
Organism: Homo sapiens

Targets:
- [this chemical] down-regulates JAK1 by chemical inhibition. Other
- [this chemical] down-regulates the activity of JAK1 by chemical inhibition. PMID 22037378
- [this chemical] down-regulates JAK2 by chemical inhibition. Other
- [this chemical] down-regulates the activity of JAK2 by chemical inhibition. PMID 22037378
- [this chemical] down-regulates the activity of JAK3 by chemical inhibition. PMID 22037378
- [this chemical] down-regulates JAK3 by chemical inhibition. Other

Regulator: ruxolitinib
Identifier: CHEBI:66919